Mathematical Model to Characterize the Role of Light Adaptation in Mammalian Circadian Clock
A Mathematical Model to Characterize the Role of Light Adaptation in Mammalian Circadian Clock. Yuzeng Shi, et al. Front Mol Biosci. 2021;8:681696. PMC8691188, F1

Model scheme. Pink box: The scheme for the CRTC1-SIK1 pathway in the SCN. We assumed four states for both CREB and CRTC1, which are denoted by CREBC (cytoplasmic CREB), CREBPC (phosphorylated CREB in cytoplasm), CREBN (nuclear CREB), CREBPN (phosphorylated CREB in nucleus), CRTC1C (cytoplasmic CRTC1), CRTC1PC (phosphorylated CRTC1 in cytoplasm), CRTC1N (nuclear CRTC1), and CRTC1PN (phosphorylated CREB in nucleus). CC represents the nuclear CREB/CRTC1 complex. Blue box: The regulatory circuit of the mammalian circadian clock, in which Per1 and Per2 are upregulated by the CRTC1-SIK1 pathway via the nuclear CREB/CRTC1 complex. This regulatory circuit is adapted from the schematic diagram of the circadian model in the reference ().

Possible Homo sapiens genes, matched automatically to the figure's text: RORC, SIK1, VV, PER1, CRY1, CRY2, PER2, BMAL1, CLOCK
Possible Mus musculus genes, matched automatically to the figure's text: Rorc, Sik1, Per1, Cry1, Cry2, Per2, Bmal1, Clock
